(3beta,9beta)-4alpha-demethyl-4alpha-carboxy-9,19-cyclolanost-24-en-3-ol (cpd46798) in ModelSEED biochemistry

formula C30H47O3, charge -1, mass 455.699; SMILES CC(C)=CCC[C@@H](C)[C@H]1CC[C@@]2(C)[C@@H]3CC[C@H]4[C@](C)(C(=O)[O-])[C@@H](O)CC[C@@]45C[C@@]35CC[C@]12C; InChIKey GHMALMMXVUBOFV-TWOGUOSYSA-M

MetaCyc CPD-23708

Formed in:
- 3 O2 + 5 H+ + Cycloartenol + 6 FERROCYTOCHROME-B5 <=> 4 H2O + 6 FERRICYTOCHROME-B5 + (3beta,9beta)-4alpha-demethyl-4alpha-carboxy-9,19-cyclolanost-24-en-3-ol (rxn58570)
- O2 + H+ + 2 FERROCYTOCHROME-B5 + (3beta,9beta)-4alpha-demethyl-4alpha-formyl-9,19-cyclolanost-24-en-3-ol <=> H2O + 2 FERRICYTOCHROME-B5 + (3beta,9beta)-4alpha-demethyl-4alpha-carboxy-9,19-cyclolanost-24-en-3-ol (rxn60274)
Consumed in:
- NAD + (3beta,9beta)-4alpha-demethyl-4alpha-carboxy-9,19-cyclolanost-24-en-3-ol <=> NADH + CO2 + 31-norcycloartenone (rxn57330)